One subsystem of Scott2024 - Genome-scale metabolic model of Clostridium luticellarii (BioModels MODEL2411260001), a genome-scale metabolic model of Clostridium luticellarii: 2 reactions and 2 genes.
The model assigns no subsystems; reactions are grouped by the KEGG pathway of their KEGG reaction, so a group may be only a fragment of its pathway.

reaction | equation | compartment | EC | gene rule | PMID
Phenylalanine transaminase | 2-Oxoglutarate + L-Phenylalanine <-> L-Glutamate + Phenylpyruvate | cytosol | 2.6.1.57, 2.6.1.5, 2.6.1.9, 2.6.1.1 | CLJU_RS02275 | -
Acetaldehyde dehydrogenase (acetylating) | Acetyl-CoA + H+ + NADH -> Acetaldehyde + CoA + NAD+ | cytosol | 1.2.1.10 | PRR85740.1 | -

Subsystem: Phenylalanine metabolism